MNXR145409: L-Lactaldehyde:NADP+ 1-oxidoreductase

Reaction: H(+) + methylglyoxal + NADPH = NADP(+) + (S)-lactaldehyde
Mass and charge balanced.
Compounds:
- H(+) (MNXM1; mnx:PROTON), H, charge 1, SMILES [H+]
- methylglyoxal (MNXM310; chebi:17158), C3H4O2, charge 0, SMILES CC(=O)C=O
- NADPH (MNXM738702; chebi:57783), C21H26N7O17P3, charge -4, SMILES NC(=O)C1=CN([C@@H]2O[C@H](COP(=O)([O-])OP(=O)([O-])OC[C@H]3O[C@@H](N4C=NC5=C4N=CN=C5N)[C@H](OP(=O)([O-])[O-])[C@@H]3O)[C@@H](O)[C@H]2O)C=CC1
- NADP(+) (MNXM5; chebi:58349), C21H25N7O17P3, charge -3, SMILES NC(=O)C1=CC=C[N+]([C@@H]2O[C@H](COP(=O)([O-])OP(=O)([O-])OC[C@H]3O[C@@H](N4C=NC5=C4N=CN=C5N)[C@H](OP(=O)([O-])[O-])[C@@H]3O)[C@@H](O)[C@H]2O)=C1
- (S)-lactaldehyde (MNXM732880; chebi:18041), C3H6O2, charge 0, SMILES C[C@H](O)C=O
EC numbers: 1.1.1.21 (aldose reductase); 1.1.1.283 (methylglyoxal reductase (NADPH)); 1.2.1.49 (2-oxoaldehyde dehydrogenase (NADP(+)))

The same reaction in each source database:
- BiGG LALDO3 (L-Lactaldehyde:NADP+ 1-oxidoreductase): L-Lactaldehyde + Nicotinamide adenine dinucleotide phosphate = H+ + Methylglyoxal + Nicotinamide adenine dinucleotide phosphate - reduced
- KEGG R02260 ((S)-lactaldehyde:NADP+ oxidoreductase): (S)-Lactaldehyde + NADP+ <=> Methylglyoxal + NADPH + H+
- MetaCyc 1.1.1.283-RXN: (S)-lactaldehyde + NADP+ <= methylglyoxal + NADPH + H+
- Rhea 21748: (S)-lactaldehyde + NADP(+) = methylglyoxal + NADPH + H(+)
- SABIO-RK 550: NADP+ + L-Lactaldehyde = H+ + NADPH + Methylglyoxal
- ModelSEED rxn01618 ((S)-Lactaldehyde:NADP+ oxidoreductase; (S)-lactaldehyde:NADP+ oxidoreductase; L-Lactaldehyde:NADP+ 1-oxidoreductase; Methylglyoxal reductase (NADPH-dependent); R02260): NADP + L-Lactaldehyde = NADPH + H+ + 2-Oxopropanal
- VMH LALDO3: Nicotinamide adenine dinucleotide phosphate + (S)-lactaldehyde => Nicotinamide adenine dinucleotide phosphate - reduced + h + methylglyoxal
